Schematic illustration of lycopene metabolic pathway by B carotene-9′,10′-oxygenase (BCO2)
Non-Alcoholic Steatohepatitis and Hepatocellular Carcinoma: Implications for Lycopene Intervention. Blanche C. Ip, et al. Nutrients. 2014 Jan;6(1):124-162. PMC3916853, F3

Schematic illustration of lycopene metabolic pathway by β carotene-9′,10′-oxygenase (BCO2). 5-(Z) and 13-(Z) lycopene are preferentially cleaved by BCO2 at 9′10′-double bond. The cleavage product, apo-10′-lycopenal, can be further oxidized to apo-10′-lycopenol or reduced to apo-10′-lycopenoic acid (APO10LA), dependent on the presence of NADH. Whether apolycopenoids can be oxidized to form acyclic retinoids remains to be elucidated. RAR, retinoic acid receptor.

Possible Homo sapiens genes, matched automatically to the figure's text: RARG, RARA, BCO2, RARB
